Regulator: IXR1
Organism: Saccharomyces cerevisiae S288C
Source: Saccharomyces Genome Database (part 2 of 2)
Regulator gene: YKL032C, DNA-binding transcription repressor IXR1

- RDI1 (YDL135C), Rdi1p: microarray RNA expression level
- YDL144C, uncharacterized protein: microarray RNA expression level
- YDL177C, uncharacterized protein: microarray RNA expression level
- INH1 (YDL181W), ATPase inhibitor: microarray RNA expression level
- RTN2 (YDL204W), Rtn2p: microarray RNA expression level
- CWC2 (YDL209C), active spliceosome conformation promoter CWC2: microarray RNA expression level
- CDC13 (YDL220C), telomere-binding protein CDC13: microarray RNA expression level
- THI13 (YDL244W), 4-amino-5-hydroxymethyl-2-methylpyrimidine phosphate synthase: microarray RNA expression level
- YRB1 (YDR002W), Ran GTPase-binding protein YRB1: microarray RNA expression level
- SOK1 (YDR006C), Sok1p: microarray RNA expression level
- ATG31 (YDR022C), Atg31p: microarray RNA expression level
- MIX14 (YDR031W), Mix14p: microarray RNA expression level
- LCB2 (YDR062W), serine C-palmitoyltransferase LCB2: microarray RNA expression level
- FMP16 (YDR070C), Fmp16p: microarray RNA expression level
- PET100 (YDR079W), Pet100p: microarray RNA expression level
- SSS1 (YDR086C), translocon subunit SSS1: microarray RNA expression level
- ILT1 (YDR090C), Ilt1p: microarray RNA expression level
- DNF2 (YDR093W), aminophospholipid-translocating P4-type ATPase DNF2: microarray RNA expression level
- RUB1 (YDR139C), NEDD8 family protein RUB1: microarray RNA expression level
- TAF12 (YDR145W), Taf12p: microarray RNA expression level
- KGD2 (YDR148C), dihydrolipoyl transsuccinylase: microarray RNA expression level
- ARG82 (YDR173C), inositol polyphosphate multikinase: microarray RNA expression level
- CPP2 (YDR210W), cysteine-rich palmitoylated domain-containing protein CPP2: microarray RNA expression level
- RAD9 (YDR217C), chromatin-binding protein RAD9: microarray RNA expression level
- PCF11 (YDR228C), Pcf11p: microarray RNA expression level
- MRPL7 (YDR237W), mitochondrial 54S ribosomal protein uL5m MRPL7: microarray RNA expression level
- CHL4 (YDR254W), Chl4p: microarray RNA expression level
- MHR1 (YDR296W), mitochondrial 54S ribosomal protein mL67 MHR1: microarray RNA expression level
- CFT1 (YDR301W), cleavage/polyadenylation factor CFT1: microarray RNA expression level
- MRPL35 (YDR322W), mitochondrial 54S ribosomal protein mL38 MRPL35: microarray RNA expression level
- YCG1 (YDR325W), condensin subunit YCG1: microarray RNA expression level
- YDR341C, arginine--tRNA ligase: microarray RNA expression level
- HXT3 (YDR345C), hexose transporter HXT3: microarray RNA expression level
- SPC110 (YDR356W), Spc110p: microarray RNA expression level
- EAF1 (YDR359C), Eaf1p: microarray RNA expression level
- XRS2 (YDR369C), Xrs2p: microarray RNA expression level
- ARO10 (YDR380W), phenylpyruvate decarboxylase ARO10: microarray RNA expression level
- RVS167 (YDR388W), amphiphysin: microarray RNA expression level
- ERD1 (YDR414C), Erd1p: microarray RNA expression level
- YDR415C, putative aminopeptidase: microarray RNA expression level
- PPM1 (YDR435C), leucine carboxy methyltransferase: microarray RNA expression level
- YHP1 (YDR451C), Yhp1p: microarray RNA expression level
- TFB3 (YDR460W), TFIIH/NER complex subunit TFB3: microarray RNA expression level
- SDC1 (YDR469W), Sdc1p: microarray RNA expression level
- YDR476C, uncharacterized protein: microarray RNA expression level
- YDR491C: microarray RNA expression level
- IZH1 (YDR492W), PAQR-type receptor: microarray RNA expression level
- GIN4 (YDR507C), protein kinase GIN4: microarray RNA expression level
- GEA2 (YEL022W), Arf family guanine nucleotide exchange factor GEA2: microarray RNA expression level
- GTA1 (YEL043W), Gta1p: microarray RNA expression level
- GLY1 (YEL046C), threonine aldolase GLY1: microarray RNA expression level
- AVT2 (YEL064C), Avt2p: microarray RNA expression level
- YEL067C, uncharacterized protein: microarray RNA expression level
- DLD3 (YEL071W), D-lactate dehydrogenase: microarray RNA expression level
- RMD6 (YEL072W), Rmd6p: microarray RNA expression level
- ISC1 (YER019W), inositol phosphosphingolipid phospholipase: microarray RNA expression level
- RPN3 (YER021W), proteasome regulatory particle lid subunit RPN3: microarray RNA expression level
- MIG3 (YER028C), Mig3p: microarray RNA expression level
- YER034W, uncharacterized protein: microarray RNA expression level
- SAH1 (YER043C), adenosylhomocysteinase: microarray RNA expression level
- SPO73 (YER046W), Spo73p: microarray RNA expression level
- CAJ1 (YER048C), Caj1p: microarray RNA expression level
- ARG5,6 (YER069W), bifunctional acetylglutamate kinase/N-acetyl-gamma-glutamyl-phosphate reductase: microarray RNA expression level
- TDA2 (YER071C), Tda2p: microarray RNA expression level
- ALD5 (YER073W), aldehyde dehydrogenase (NAD(P)(+)) ALD5: microarray RNA expression level
- ICP55 (YER078C), aminopeptidase: microarray RNA expression level
- SER3 (YER081W), phosphoglycerate dehydrogenase SER3: microarray RNA expression level
- TRP2 (YER090W), anthranilate synthase TRP2: microarray RNA expression level
- IES5 (YER092W), Ies5p: microarray RNA expression level
- SSA4 (YER103W), Hsp70 family chaperone SSA4: microarray RNA expression level
- SPR6 (YER115C), Spr6p: microarray RNA expression level
- YCK3 (YER123W), casein kinase YCK3: microarray RNA expression level
- COX15 (YER141W), Cox15p: microarray RNA expression level
- UBP3 (YER151C), mRNA-binding ubiquitin-specific protease UBP3: microarray RNA expression level
- YER152C, 2-aminoadipate transaminase: microarray RNA expression level
- RAD4 (YER162C), Rad4p: microarray RNA expression level
- TMT1 (YER175C), trans-aconitate 3-methyltransferase: microarray RNA expression level
- CDC4 (YFL009W), SCF ubiquitin ligase complex subunit CDC4: microarray RNA expression level
- AUA1 (YFL010W-A), Aua1p: microarray RNA expression level
- YFL012W, uncharacterized protein: microarray RNA expression level
- BUD27 (YFL023W), prefoldin-like protein: microarray RNA expression level
- YPI1 (YFR003C), type 1 protein phosphatase-activating protein YPI1: microarray RNA expression level
- YFR006W, putative Xaa-Pro dipeptidase: microarray RNA expression level
- GCN20 (YFR009W), putative AAA family ATPase GCN20: microarray RNA expression level
- MIC19 (YFR011C), Mic19p: microarray RNA expression level
- CMK1 (YFR014C), calmodulin-dependent protein kinase CMK1: microarray RNA expression level
- IGD1 (YFR017C), Igd1p: microarray RNA expression level
- YFR018C, uncharacterized protein: microarray RNA expression level
- SMC2 (YFR031C), condensin subunit SMC2: microarray RNA expression level
- RPL29 (YFR032C-A), 60S ribosomal protein eL29 RPL29: microarray RNA expression level
- IRC5 (YFR038W), putative ATPase: microarray RNA expression level
- KEG1 (YFR042W), Keg1p: microarray RNA expression level
- MRX20 (YFR045W), Mrx20p: microarray RNA expression level
- BNA6 (YFR047C), nicotinate-nucleotide diphosphorylase (carboxylating): microarray RNA expression level
- YMR31 (YFR049W), alpha-ketoglutarate dehydrogenase subunit KGD4: microarray RNA expression level
- YFR054C, uncharacterized protein: microarray RNA expression level
- PMC1 (YGL006W), calcium-transporting ATPase PMC1: microarray RNA expression level
- PMA1 (YGL008C), H(+)-exporting P2-type ATPase PMA1: microarray RNA expression level
- PDR1 (YGL013C), drug-responsive transcription factor PDR1: microarray RNA expression level
- PGD1 (YGL025C), Pgd1p: microarray RNA expression level
- AGA2 (YGL032C), Aga2p: microarray RNA expression level
- PNC1 (YGL037C), nicotinamidase: microarray RNA expression level
- TYW3 (YGL050W), tRNA methyltransferase TYW3: microarray RNA expression level
- SDS23 (YGL056C), Sds23p: microarray RNA expression level
- DUO1 (YGL061C), Duo1p: microarray RNA expression level
- PUS2 (YGL063W), pseudouridine synthase PUS2: microarray RNA expression level
- MRH4 (YGL064C), ATP-dependent RNA helicase: microarray RNA expression level
- SGF73 (YGL066W), deubiquitination module subunit SGF73: microarray RNA expression level
- MPS2 (YGL075C), Mps2p: microarray RNA expression level
- RPL7A (YGL076C), 60S ribosomal protein uL30 RPL7A: microarray RNA expression level
- MAD1 (YGL086W), coiled-coil domain-containing protein MAD1: microarray RNA expression level
- TOS8 (YGL096W), Tos8p: microarray RNA expression level
- YGL114W, uncharacterized protein: microarray RNA expression level
- ARO5 (YGL117W), Aro5p: microarray RNA expression level
- NAB2 (YGL122C), mRNA-binding protein NAB2: microarray RNA expression level
- RPL1B (YGL135W), 60S ribosomal protein uL1 RPL1B: microarray RNA expression level
- MRM2 (YGL136C), 21S rRNA (uridine2791-2'-O) methyltransferase: microarray RNA expression level
- TIP20 (YGL145W), Tip20p: microarray RNA expression level
- INO80 (YGL150C), chromatin-remodeling ATPase INO80: microarray RNA expression level
- CDC43 (YGL155W), protein geranylgeranyltransferase type I subunit CDC43: microarray RNA expression level
- YIP5 (YGL161C), Yip5p: microarray RNA expression level
- YGL177W: microarray RNA expression level
- YGL185C, putative hydroxyacid dehydrogenase: microarray RNA expression level
- IME4 (YGL192W), mRNA (N6-adenosine)-methyltransferase: microarray RNA expression level
- YGL199C: microarray RNA expression level
- NCS6 (YGL211W), Ncs6p: microarray RNA expression level
- BOL2 (YGL220W), Bol2p: microarray RNA expression level
- SEC15 (YGL233W), Rab GTPase-binding exocyst subunit SEC15: microarray RNA expression level
- ANK1 (YGL242C), ankyrin repeat-containing protein ANK1: microarray RNA expression level
- ZRT1 (YGL255W), high-affinity Zn(2+) transporter ZRT1: microarray RNA expression level
- VEL1 (YGL258W), Vel1p: microarray RNA expression level
- VMA7 (YGR020C), H(+)-transporting V1 sector ATPase subunit F: microarray RNA expression level
- THG1 (YGR024C), tRNA guanylyltransferase: microarray RNA expression level
- ERV1 (YGR029W), flavin-linked sulfhydryl oxidase: microarray RNA expression level
- NQM1 (YGR043C), sedoheptulose-7-phosphate:D-glyceraldehyde-3-phosphate transaldolase NQM1: microarray RNA expression level
- RME1 (YGR044C), Rme1p: microarray RNA expression level
- TAM41 (YGR046W), putative phosphatidate cytidylyltransferase: microarray RNA expression level
- YGR051C: microarray RNA expression level
- MUP1 (YGR055W), Mup1p: microarray RNA expression level
- VAS1 (YGR094W), valine--tRNA ligase: microarray RNA expression level
- CLB1 (YGR108W), B-type cyclin CLB1: microarray RNA expression level
- YGR122W, uncharacterized protein: microarray RNA expression level
- ASN2 (YGR124W), asparagine synthase (glutamine-hydrolyzing) 2: microarray RNA expression level
- YGR153W, uncharacterized protein: microarray RNA expression level
- CYS4 (YGR155W), cystathionine beta-synthase CYS4: microarray RNA expression level
- CLC1 (YGR167W), clathrin light chain CLC1: microarray RNA expression level
- CBP4 (YGR174C), Cbp4p: microarray RNA expression level
- PBP1 (YGR178C), Pbp1p: microarray RNA expression level
- YGR201C, uncharacterized protein: microarray RNA expression level
- CIR1 (YGR207C), Cir1p: microarray RNA expression level
- NAS6 (YGR232W), Nas6p: microarray RNA expression level
- SPG1 (YGR236C), Spg1p: microarray RNA expression level
- SOL4 (YGR248W), 6-phosphogluconolactonase SOL4: microarray RNA expression level
- RAD2 (YGR258C), ssDNA endodeoxyribonuclease RAD2: microarray RNA expression level
- MES1 (YGR264C), methionine--tRNA ligase MES1: microarray RNA expression level
- HUA1 (YGR268C), Hua1p: microarray RNA expression level
- SLH1 (YGR271W), RNA helicase: microarray RNA expression level
- SCW4 (YGR279C), putative family 17 glucosidase: microarray RNA expression level
- YOR1 (YGR281W), ATP-binding cassette transporter YOR1: microarray RNA expression level
- BIO2 (YGR286C), biotin synthase: microarray RNA expression level
- RPS20 (YHL015W), 40S ribosomal protein uS10 RPS20: microarray RNA expression level
- YHL017W, uncharacterized protein: microarray RNA expression level
- OPI1 (YHL020C), transcriptional regulator OPI1: microarray RNA expression level
- MUP3 (YHL036W), Mup3p: microarray RNA expression level
- NEM1 (YHR004C), Nem1-Spo7 phosphatase catalytic subunit NEM1: microarray RNA expression level
- GPA1 (YHR005C), guanine nucleotide-binding protein subunit alpha: microarray RNA expression level
- STP2 (YHR006W), Stp2p: microarray RNA expression level
- ARG4 (YHR018C), argininosuccinate lyase ARG4: microarray RNA expression level
- DED81 (YHR019C), asparagine--tRNA ligase DED81: microarray RNA expression level
- YHR020W, proline--tRNA ligase: microarray RNA expression level
- YHI9 (YHR029C), Yhi9p: microarray RNA expression level
- CUP1-1 (YHR053C), metallothionein CUP1-1: microarray RNA expression level
- VMA22 (YHR060W), Vma22p: microarray RNA expression level
- DYS1 (YHR068W), deoxyhypusine synthase: microarray RNA expression level
- YHR078W, uncharacterized protein: microarray RNA expression level
- SAM35 (YHR083W), SAM complex subunit SAM35: microarray RNA expression level
- YHR095W: microarray RNA expression level
- YHR125W, uncharacterized protein: microarray RNA expression level
- ANS1 (YHR126C), Ans1p: microarray RNA expression level
- SPS100 (YHR139C), Sps100p: microarray RNA expression level
- SKG6 (YHR149C), Skg6p: microarray RNA expression level
- PEX28 (YHR150W), Pex28p: microarray RNA expression level
- RTT107 (YHR154W), Rtt107p: microarray RNA expression level
- LIN1 (YHR156C), U5 snRNP complex subunit LIN1: microarray RNA expression level
- THP2 (YHR167W), Thp2p: microarray RNA expression level
- SVP26 (YHR181W), Svp26p: microarray RNA expression level
- UTP9 (YHR196W), Utp9p: microarray RNA expression level
- YHR210C, aldose 1-epimerase superfamily protein: microarray RNA expression level
- FAA3 (YIL009W), long-chain fatty acid-CoA ligase FAA3: microarray RNA expression level
- SNL1 (YIL016W), Snl1p: microarray RNA expression level
- SNP1 (YIL061C), U1 snRNP complex subunit SNP1: microarray RNA expression level
- YIL067C, uncharacterized protein: microarray RNA expression level
- SER33 (YIL074C), phosphoglycerate dehydrogenase SER33: microarray RNA expression level
- ICE2 (YIL090W), Ice2p: microarray RNA expression level
- SLM1 (YIL105C), phosphatidylinositol 4,5-bisphosphate-binding protein: microarray RNA expression level
- SEC24 (YIL109C), COPII subunit SEC24: microarray RNA expression level
- SIM1 (YIL123W), putative glucosidase SIM1: microarray RNA expression level
- AIM20 (YIL158W), Aim20p: microarray RNA expression level
- VTH1 (YIL173W), signal sequence-binding protein: microarray RNA expression level
- MET28 (YIR017C), Met28p: microarray RNA expression level
- YIR042C, uncharacterized protein: microarray RNA expression level
- YJL009W: microarray RNA expression level
- TPH3 (YJL016W), Tph3p: microarray RNA expression level
- PET130 (YJL023C), Pet130p: microarray RNA expression level
- MAD2 (YJL030W), spindle checkpoint protein MAD2: microarray RNA expression level
- UBX6 (YJL048C), Ubx6p: microarray RNA expression level
- ZAP1 (YJL056C), Zap1p: microarray RNA expression level
- BNA3 (YJL060W), kynurenine--oxoglutarate transaminase: microarray RNA expression level
- NUP82 (YJL061W), linker nucleoporin NUP82: microarray RNA expression level
- PRY1 (YJL079C), sterol-binding protein: microarray RNA expression level
- IML2 (YJL082W), Iml2p: microarray RNA expression level
- KHA1 (YJL094C), Kha1p: microarray RNA expression level
- MRPL49 (YJL096W), mitochondrial 54S ribosomal protein bL21m MRPL49: microarray RNA expression level
- JJJ2 (YJL162C), Jjj2p: microarray RNA expression level
- QCR8 (YJL166W), ubiquinol--cytochrome-c reductase subunit 8: microarray RNA expression level
- ATG27 (YJL178C), Atg27p: microarray RNA expression level
- RPS14B (YJL191W), 40S ribosomal protein uS11 RPS14B: microarray RNA expression level
- YJL193W, uncharacterized protein: microarray RNA expression level
- PHO90 (YJL198W), SPX domain-containing inorganic phosphate transporter: microarray RNA expression level
- YJL213W, uncharacterized protein: microarray RNA expression level
- YJR018W: microarray RNA expression level
- TES1 (YJR019C), palmitoyl-CoA hydrolase: microarray RNA expression level
- MLO127 (YJR039W), Mlo127p: microarray RNA expression level
- LIA1 (YJR070C), deoxyhypusine monooxygenase: microarray RNA expression level
- ABM1 (YJR108W), Abm1p: microarray RNA expression level
- PXP2 (YJR111C), Pxp2p: microarray RNA expression level
- RSF2 (YJR127C), Rsf2p: microarray RNA expression level
- MCM22 (YJR135C), Mcm22p: microarray RNA expression level
- YJR154W, uncharacterized protein: microarray RNA expression level
- DID4 (YKL002W), ESCRT-III subunit protein DID4: microarray RNA expression level
- SFT1 (YKL006C-A), Sft1p: microarray RNA expression level
- CAP1 (YKL007W), Cap1p: microarray RNA expression level
- UFD4 (YKL010C), putative ubiquitin-protein ligase UFD4: microarray RNA expression level
- TCD2 (YKL027W), tRNA threonylcarbamoyladenosine dehydratase: microarray RNA expression level
- IXR1 (YKL032C), DNA-binding transcription repressor IXR1: microarray RNA expression level
- DEF1 (YKL054C), DNA damage-responsive RNA polymerase-degradation factor DEF1: microarray RNA expression level
- YKL066W: microarray RNA expression level
- MUD2 (YKL074C), Mud2p: microarray RNA expression level
- MBR1 (YKL093W), Mbr1p: microarray RNA expression level
- CWP2 (YKL096W-A), Cwp2p: microarray RNA expression level
- UTP11 (YKL099C), rRNA-processing protein UTP11: microarray RNA expression level
- SLD2 (YKL108W), Sld2p: microarray RNA expression level
- RMA1 (YKL132C), putative tetrahydrofolate synthase: microarray RNA expression level
- RPL17A (YKL180W), 60S ribosomal protein uL22 RPL17A: microarray RNA expression level
- PRS1 (YKL181W), ribose phosphate diphosphokinase subunit PRS1: microarray RNA expression level
- YKT6 (YKL196C), palmitoyltransferase YKT6: microarray RNA expression level
- YKR012C: microarray RNA expression level
- PRY2 (YKR013W), sterol-binding protein: microarray RNA expression level
- YKR018C, uncharacterized protein: microarray RNA expression level
- VPS51 (YKR020W), Vps51p: microarray RNA expression level
- YKR040C: microarray RNA expression level
- MRS4 (YKR052C), Fe(2+) transporter: microarray RNA expression level
- DRE2 (YKR071C), electron carrier DRE2: microarray RNA expression level
- YKR075C, uncharacterized protein: microarray RNA expression level
- TRZ1 (YKR079C), tRNase Z: microarray RNA expression level
- DAD2 (YKR083C), Dad2p: microarray RNA expression level
- PTR2 (YKR093W), Ptr2p: microarray RNA expression level
- UBP11 (YKR098C), ubiquitin-specific protease UBP11: microarray RNA expression level
- SKG1 (YKR100C), Skg1p: microarray RNA expression level
- LMO1 (YLL007C), Lmo1p: microarray RNA expression level
- PUF3 (YLL013C), mRNA-binding protein PUF3: microarray RNA expression level
- SPA2 (YLL021W), Spa2p: microarray RNA expression level
- SSA2 (YLL024C), Hsp70 family chaperone SSA2: microarray RNA expression level
- ATG10 (YLL042C), E2-like conjugating enzyme: microarray RNA expression level
- YLL044W: microarray RNA expression level
- LDB18 (YLL049W), Ldb18p: microarray RNA expression level
- COF1 (YLL050C), cofilin: microarray RNA expression level
- AQY2 (YLL052C), Aqy2p: microarray RNA expression level
- YLL053C, uncharacterized protein: microarray RNA expression level
- JLP1 (YLL057C), sulfonate dioxygenase: microarray RNA expression level
- RIC1 (YLR039C), Ric1p: microarray RNA expression level
- FCF2 (YLR051C), Fcf2p: microarray RNA expression level
- FYV7 (YLR068W), Fyv7p: microarray RNA expression level
- RAX2 (YLR084C), Rax2p: microarray RNA expression level
- SUL2 (YLR092W), sulfate permease: microarray RNA expression level
- NYV1 (YLR093C), Nyv1p: microarray RNA expression level
- IOC2 (YLR095C), Ioc2p: microarray RNA expression level
- YLR101C: microarray RNA expression level
- CDC45 (YLR103C), DNA replication initiation factor CDC45: microarray RNA expression level
- CCW12 (YLR110C), Ccw12p: microarray RNA expression level
- TML25 (YLR118C), palmitoyl-(protein) hydrolase: microarray RNA expression level
- SRN2 (YLR119W), ESCRT-I subunit protein SRN2: microarray RNA expression level
- NHA1 (YLR138W), Nha1p: microarray RNA expression level
- GID11 (YLR149C), Gid11p: microarray RNA expression level
- YLR152C, uncharacterized protein: microarray RNA expression level
- SHH4 (YLR164W), protein SHH4: microarray RNA expression level
- UPS2 (YLR168C), Ups2p: microarray RNA expression level
- YLR171W: microarray RNA expression level
- VTA1 (YLR181C), Vta1p: microarray RNA expression level
- YKE2 (YLR200W), tubulin-binding prefolding complex subunit YKE2: microarray RNA expression level
- COQ9 (YLR201C), ubiquinone biosynthesis protein COQ9: microarray RNA expression level
- YLR217W: microarray RNA expression level
- ECM22 (YLR228C), Ecm22p: microarray RNA expression level
- TOP3 (YLR234W), DNA topoisomerase 3: microarray RNA expression level
- MAP1 (YLR244C), methionine aminopeptidase MAP1: microarray RNA expression level
- IRC20 (YLR247C), E3 ubiquitin-protein ligase IRC20: microarray RNA expression level
- MCP2 (YLR253W), Cqd2p: microarray RNA expression level
- LCB5 (YLR260W), sphinganine kinase LCB5: microarray RNA expression level
- NEJ1 (YLR265C), Nej1p: microarray RNA expression level
- DCS1 (YLR270W), 5'-(N(7)-methyl 5'-triphosphoguanosine)-(mRNA) diphosphatase: microarray RNA expression level
- PIG1 (YLR273C), protein phosphatase regulator PIG1: microarray RNA expression level
- SMD2 (YLR275W), mRNA splicing protein SMD2: microarray RNA expression level
- DBP9 (YLR276C), ATP-dependent DNA/RNA helicase: microarray RNA expression level
- GUF1 (YLR289W), GTPase GUF1: microarray RNA expression level
- HRI1 (YLR301W), Hri1p: microarray RNA expression level
- ATG39 (YLR312C), Atg39p: microarray RNA expression level
- BUD6 (YLR319C), formin-mediated actin nucleation enhancer: microarray RNA expression level
- MID2 (YLR332W), Mid2p: microarray RNA expression level
- YLR334C: microarray RNA expression level
- YLR339C: microarray RNA expression level
- RPP0 (YLR340W), 60S ribosomal protein uL10 RPP0: microarray RNA expression level
- GAS2 (YLR343W), 1,3-beta-glucanosyltransferase: microarray RNA expression level
- CIS1 (YLR346C), Cis1p: microarray RNA expression level
- RSC2 (YLR357W), Rsc2p: microarray RNA expression level
- GRX8 (YLR364W), glutathione-disulfide reductase GRX8: microarray RNA expression level
- SSQ1 (YLR369W), Hsp70 family ATPase SSQ1: microarray RNA expression level
- ARC18 (YLR370C), Arc18p: microarray RNA expression level
- REH1 (YLR387C), Reh1p: microarray RNA expression level
- YLR428C: microarray RNA expression level
- ATG23 (YLR431C), Atg23p: microarray RNA expression level
- DIF1 (YLR437C), Dif1p: microarray RNA expression level
- FMP27 (YLR454W), Fmp27p: microarray RNA expression level
- PDP3 (YLR455W), Pdp3p: microarray RNA expression level
- YLR460C, uncharacterized protein: microarray RNA expression level
- GLO1 (YML004C), lactoylglutathione lyase GLO1: microarray RNA expression level
- MRPL39 (YML009C), mitochondrial 54S ribosomal protein bL33m MRPL39: microarray RNA expression level
- RCF1 (YML030W), respiratory supercomplex assembly factor RCF1: microarray RNA expression level
- VPS71 (YML041C), Vps71p: microarray RNA expression level
- TCB3 (YML072C), Tcb3p: microarray RNA expression level
- BET5 (YML077W), TRAPP subunit BET5: microarray RNA expression level
- GIM5 (YML094W), Gim5p: microarray RNA expression level
- YML096W, putative asparagine synthase: microarray RNA expression level
- DAT1 (YML113W), Dat1p: microarray RNA expression level
- ERO1 (YML130C), ER oxidoreductin: microarray RNA expression level
- CLU1 (YMR012W), translation initiation factor 3 subunit CLU1: microarray RNA expression level
- PEX12 (YMR026C), ubiquitin-protein ligase peroxin 12: microarray RNA expression level
- YET2 (YMR040W), Yet2p: microarray RNA expression level
- SEN15 (YMR059W), Sen15p: microarray RNA expression level
- ARG7 (YMR062C), glutamate N-acetyltransferase: microarray RNA expression level
- VPS20 (YMR077C), ESCRT-III subunit protein VPS20: microarray RNA expression level
- YMR086C-A: microarray RNA expression level
- MTG1 (YMR097C), putative GTPase MTG1: microarray RNA expression level
- YMR099C, glucose-6-phosphate 1-epimerase: microarray RNA expression level
- STO1 (YMR125W), Sto1p: microarray RNA expression level
- GID8 (YMR135C), glucose-induced degradation complex subunit GID8: microarray RNA expression level
- YIM1 (YMR152W), Yim1p: microarray RNA expression level
- INP2 (YMR163C), Inp2p: microarray RNA expression level
- SIP18 (YMR175W), Sip18p: microarray RNA expression level
- GCV2 (YMR189W), glycine decarboxylase subunit P: microarray RNA expression level
- MRPL24 (YMR193W), mitochondrial 54S ribosomal protein bL28m MRPL24: microarray RNA expression level
- TRS130 (YMR218C), transport protein particle complex II subunit TRS130: microarray RNA expression level
- ORA1 (YMR226C), oxidoreductase: microarray RNA expression level
- PRM15 (YMR278W), phosphoribomutase PRM15: microarray RNA expression level
- PRC1 (YMR297W), carboxypeptidase C PRC1: microarray RNA expression level
- LIP1 (YMR298W), sphingosine N-acyltransferase subunit LIP1: microarray RNA expression level
- UBP15 (YMR304W), ubiquitin-specific protease UBP15: microarray RNA expression level
- ELP6 (YMR312W), Elongator subunit ELP6: microarray RNA expression level
- PET8 (YNL003C), Pet8p: microarray RNA expression level
- PYP1 (YNL010W), putative phosphoric monoester hydrolase: microarray RNA expression level
- YNL011C, uncharacterized protein: microarray RNA expression level
- YNL013C: microarray RNA expression level
- YNL033W, uncharacterized protein: microarray RNA expression level
- BOP3 (YNL042W), Bop3p: microarray RNA expression level
- YNL043C: microarray RNA expression level
- YNL058C, uncharacterized protein: microarray RNA expression level
- NOP2 (YNL061W), rRNA (cytosine-C5-)-methyltransferase NOP2: microarray RNA expression level
- SWS2 (YNL081C), mitochondrial 37S ribosomal protein uS13m SWS2: microarray RNA expression level
- TOP2 (YNL088W), DNA topoisomerase 2: microarray RNA expression level
- RRT16 (YNL105W), Dubious open reading frame; unlikely to encode a functional protein, based on available experimental and comparative sequence data; partially overlaps verified gene INP52; identified in a screen for mutants with decreased levels of rDNA transcription: microarray RNA expression level
- YNL109W: microarray RNA expression level
- CYB5 (YNL111C), Cyb5p: microarray RNA expression level
- MRP35 (YNL122C), mitochondrial 54S ribosomal protein bL35m MRP35: microarray RNA expression level
- FAR11 (YNL127W), Far11p: microarray RNA expression level
- LSM7 (YNL147W), Sm-like protein LSM7: microarray RNA expression level
- CUZ1 (YNL155W), Cuz1p: microarray RNA expression level
- IBD2 (YNL164C), Ibd2p: microarray RNA expression level
- PSD1 (YNL169C), phosphatidylserine decarboxylase 1: microarray RNA expression level
- YNL208W, uncharacterized protein: microarray RNA expression level
- VID27 (YNL212W), Vid27p: microarray RNA expression level
- ADE12 (YNL220W), adenylosuccinate synthase: microarray RNA expression level
- ATG4 (YNL223W), cysteine protease ATG4: microarray RNA expression level
- RPA49 (YNL248C), DNA-directed RNA polymerase I subunit RPA49: microarray RNA expression level
- RTC4 (YNL254C), Rtc4p: microarray RNA expression level
- YNL276C: microarray RNA expression level
- PEX6 (YNL329C), AAA family ATPase peroxin 6: microarray RNA expression level
- PRP2 (YNR011C), DEAH-box RNA-dependent ATPase PRP2: microarray RNA expression level
- YNR025C: microarray RNA expression level
- PUL3 (YNR062C), Pul3p: microarray RNA expression level
- PUL4 (YNR063W), Pul4p: microarray RNA expression level
- RPB11 (YOL005C), DNA-directed RNA polymerase II core subunit RPB11: microarray RNA expression level
- CSI2 (YOL007C), Csi2p: microarray RNA expression level
- RCL1 (YOL010W), rRNA-processing endoribonuclease: microarray RNA expression level
- LAG2 (YOL025W), Lag2p: microarray RNA expression level
- NOP12 (YOL041C), rRNA-processing protein NOP12: microarray RNA expression level
- NTG2 (YOL043C), bifunctional N-glycosylase/AP lyase NTG2: microarray RNA expression level
- PHM7 (YOL084W), Phm7p: microarray RNA expression level
- DUF1 (YOL087C), Duf1p: microarray RNA expression level
- MPD2 (YOL088C), protein disulfide isomerase MPD2: microarray RNA expression level
- PKH2 (YOL100W), serine/threonine protein kinase PKH2: microarray RNA expression level
- NDJ1 (YOL104C), Ndj1p: microarray RNA expression level
- YOL107W, uncharacterized protein: microarray RNA expression level
- MDY2 (YOL111C), Mdy2p: microarray RNA expression level
- RPL25 (YOL127W), 60S ribosomal protein uL23 RPL25: microarray RNA expression level
- SGT2 (YOR007C), Sgt2p: microarray RNA expression level
- HST3 (YOR025W), NAD-dependent histone deacetylase HST3: microarray RNA expression level
- BUB3 (YOR026W), Bub3p: microarray RNA expression level
- DFG16 (YOR030W), Dfg16p: microarray RNA expression level
- CRS5 (YOR031W), pseudo: microarray RNA expression level
- HMS1 (YOR032C), Hms1p: microarray RNA expression level
- TOM6 (YOR045W), Tom6p: microarray RNA expression level
- UFE1 (YOR075W), Ufe1p: microarray RNA expression level
- YOR097C, uncharacterized protein: microarray RNA expression level
- CRC1 (YOR100C), carnitine:acyl carnitine antiporter: microarray RNA expression level
- YOR102W: microarray RNA expression level
- RTC5 (YOR118W), Rtc5p: microarray RNA expression level
- PFY1 (YOR122C), profilin: microarray RNA expression level
- CAT5 (YOR125C), putative monooxygenase CAT5: microarray RNA expression level
- SIA1 (YOR137C), Sia1p: microarray RNA expression level
- DDP1 (YOR163W), polyphosphatase DDP1: microarray RNA expression level
- GET4 (YOR164C), protein GET4: microarray RNA expression level
- ALE1 (YOR175C), lysophospholipid acyltransferase: microarray RNA expression level
- LAS17 (YOR181W), actin-binding protein LAS17: microarray RNA expression level
- GSP2 (YOR185C), Ran GTPase GSP2: microarray RNA expression level
- THI72 (YOR192C), thiamine transporter: microarray RNA expression level
- PEX27 (YOR193W), Pex27p: microarray RNA expression level
- DED1 (YOR204W), DEAD-box ATP-dependent RNA helicase DED1: microarray RNA expression level
- GEP3 (YOR205C), Gep3p: microarray RNA expression level
- STE4 (YOR212W), G protein subunit beta: microarray RNA expression level
- SAS5 (YOR213C), Sas5p: microarray RNA expression level
- RFC1 (YOR217W), replication factor C subunit 1: microarray RNA expression level
- WTM2 (YOR229W), transcriptional modulator: microarray RNA expression level
- MGE1 (YOR232W), mitochondrial nucleotide exchange factor MGE1: microarray RNA expression level
- ENV9 (YOR246C), Env9p: microarray RNA expression level
- RPN8 (YOR261C), proteasome regulatory particle lid subunit RPN8: microarray RNA expression level
- GPN2 (YOR262W), GTPase GPN2: microarray RNA expression level
- RBL2 (YOR265W), Rbl2p: microarray RNA expression level
- FSF1 (YOR271C), Fsf1p: microarray RNA expression level
- YTM1 (YOR272W), Ytm1p: microarray RNA expression level
- RRS1 (YOR294W), ribosome biogenesis protein RRS1: microarray RNA expression level
- UAF30 (YOR295W), Uaf30p: microarray RNA expression level
- RRG7 (YOR305W), Rrg7p: microarray RNA expression level
- SPS4 (YOR313C), Sps4p: microarray RNA expression level
- SFG1 (YOR315W), Sfg1p: microarray RNA expression level
- YOR338W, uncharacterized protein: microarray RNA expression level
- TFB6 (YOR352W), TFIIH complex subunit TFB6: microarray RNA expression level
- SNX3 (YOR357C), Snx3p: microarray RNA expression level
- VTS1 (YOR359W), Vts1p: microarray RNA expression level
- SCP1 (YOR367W), Scp1p: microarray RNA expression level
- RPS12 (YOR369C), 40S ribosomal protein eS12 RPS12: microarray RNA expression level
- NDD1 (YOR372C), Ndd1p: microarray RNA expression level
- FRE5 (YOR384W), putative ferric-chelate reductase: microarray RNA expression level
- YOR387C, uncharacterized protein: microarray RNA expression level
- SRL4 (YPL033C), Srl4p: microarray RNA expression level
- YPL044C: microarray RNA expression level
- ELC1 (YPL046C), elongin C: microarray RNA expression level
- LEE1 (YPL054W), Lee1p: microarray RNA expression level
- RLM1 (YPL089C), Rlm1p: microarray RNA expression level
- EEB1 (YPL095C), medium-chain fatty acid ethyl ester synthase/esterase: microarray RNA expression level
- FMP30 (YPL103C), N-acetylphosphatidylethanolamine-hydrolyzing phospholipase D: microarray RNA expression level
- DBP1 (YPL119C), putative DEAD-box ATP-dependent RNA helicase DBP1: microarray RNA expression level
- FRK1 (YPL141C), protein kinase FRK1: microarray RNA expression level
- KES1 (YPL145C), oxysterol-binding protein KES1: microarray RNA expression level
- RRD2 (YPL152W), peptidylprolyl isomerase RRD2: microarray RNA expression level
- AIM44 (YPL158C), Aim44p: microarray RNA expression level
- CBC2 (YPL178W), nuclear cap-binding protein subunit CBC2: microarray RNA expression level
- RTC6 (YPL183W-A), mitochondrial 54S ribosomal protein bL36m RTC6: microarray RNA expression level
- UIP4 (YPL186C), Uip4p: microarray RNA expression level
- NAB3 (YPL190C), Nab3p: microarray RNA expression level
- MIY2 (YPL191C), ubiquitinyl hydrolase 1: microarray RNA expression level
- RSA1 (YPL193W), Rsa1p: microarray RNA expression level
- APL5 (YPL195W), Apl5p: microarray RNA expression level
- RPL7B (YPL198W), 60S ribosomal protein uL30 RPL7B: microarray RNA expression level
- TYW1 (YPL207W), putative tRNA 4-demethylwyosine synthase: microarray RNA expression level
- CBP3 (YPL215W), Cbp3p: microarray RNA expression level
- MMT2 (YPL224C), Mmt2p: microarray RNA expression level
- ALG5 (YPL227C), dolichyl-phosphate beta-glucosyltransferase: microarray RNA expression level
- YPL229W, uncharacterized protein: microarray RNA expression level
- ENV7 (YPL236C), putative serine/threonine protein kinase ENV7: microarray RNA expression level
- YAR1 (YPL239W), Yar1p: microarray RNA expression level
- YPL264C, uncharacterized protein: microarray RNA expression level
- MSF1 (YPR047W), phenylalanine--tRNA ligase: microarray RNA expression level
- MAK3 (YPR051W), peptide alpha-N-acetyltransferase MAK3: microarray RNA expression level
- TFB4 (YPR056W), TFIIH/NER complex subunit TFB4: microarray RNA expression level
- NOT5 (YPR072W), CCR4-NOT core subunit NOT5: microarray RNA expression level
- LTP1 (YPR073C), tyrosine protein phosphatase LTP1: microarray RNA expression level
- TKL1 (YPR074C), transketolase TKL1: microarray RNA expression level
- YPR099C, uncharacterized protein: microarray RNA expression level
- COG4 (YPR105C), Golgi transport complex subunit COG4: microarray RNA expression level
- YPR126C: microarray RNA expression level
- ANT1 (YPR128C), Ant1p: microarray RNA expression level
- SCD6 (YPR129W), Scd6p: microarray RNA expression level
- ASN1 (YPR145W), asparagine synthase (glutamine-hydrolyzing) 1: microarray RNA expression level
- URN1 (YPR152C), Urn1p: microarray RNA expression level
- CUR1 (YPR158W), Cur1p: microarray RNA expression level
- MRP2 (YPR166C), mitochondrial 37S ribosomal protein uS14m MRP2: microarray RNA expression level
- ATG13 (YPR185W), serine/threonine protein kinase regulatory subunit ATG13: microarray RNA expression level
- YPR197C: microarray RNA expression level
